Tmlhe (MGI:MGI:2180203)
Organism: Mus musculus
Type: Gene Ontology causal activity model

Annotated activities:
- Tmlhe acts causally upstream of or within carnitine biosynthetic process [direct assay: PMID 12121276]
- Tmlhe has oxidoreductase activity, acting on single donors with incorporation of molecular oxygen, incorporation of two atoms of oxygen [direct assay: PMID 12121276]
Other statements:
- Tmlhe (located in mitochondrion) [direct assay: PMID 12121276]